SynGO synapse annotation of Rpl8
GO-CAM causal activity model. Organism: Mus musculus.
Rationale: The protein co-purifies with post-synaptic densities in a purification scheme starting from juvenile mouse hippocampus, and is identified by mass spectrometry. - The protein is listed in Sup.Table S12 tab "other fractions". 19/09/2018 Pim - Protein mentioned on row 2321 of Suppl.Table.12. Experimental description: "juvenile mouse hippocampus"
Gene products: Rpl8

Annotated activities:
1. activity of Rpl8 [cell fractionation, mass spectrometry: PMID 25211037]
   occurs in: synapse (part of hippocampal formation) [PMID 25211037]